# UDP-D-galactose + G00154 <=> UDP + G00155
KEGG reaction R05926

## Equation
UDP-D-galactose + G00154 <=> UDP + G00155

## Pathways
Glycosaminoglycan biosynthesis - chondroitin sulfate / dermatan sulfate (map00532)
Glycosaminoglycan biosynthesis - heparan sulfate / heparin (map00534)
Metabolic pathways (map01100)

## Modules
Glycosaminoglycan biosynthesis, linkage tetrasaccharide (M00057)

## Enzymes
xylosylprotein 4-beta-galactosyltransferase (EC 2.4.1.133)

## Orthologs
xylosylprotein 4-beta-galactosyltransferase (B4GALT7, K00733): human B4GALT7

## Cross-references
RHEA: 15300
